Fos: innate immunity interactions
Curated in InnateDB. Organism: Mus musculus.

Fos and Jun (AP-1 complex) bind to the Ms4a4b promoter (complex assembly; Fos DNA, Ms4a4b DNA). chromatin immunoprecipitation assay, T cell, PMID 22595231
Fos and Jun (AP-1 complex) bind to the Ms4a4b promoter (complex assembly; Fos DNA, Ms4a4b DNA). electrophoretic mobility supershift assay, T cell, PMID 22595231
Fos physically associates with Csf1 promoter (physical association; Fos DNA, Csf1 DNA). chromatin immunoprecipitation assay, bone marrow macrophage, femur, PMID 24994901
Fos physically associates with Fcgr2b promoter (physical association; Fos DNA, Fcgr2b DNA). chromatin immunoprecipitation assay, mature B cell, Burkitt lymphoma cell line, PMID 23109709
Fos physically associates with Il6 promoter (physical association; Fos DNA, Il6 DNA). chromatin immunoprecipitation assay, bone marrow macrophage, femur, PMID 24994901
Prdm1 transcriptionally down-regulates Fos (transcriptional regulation; Fos DNA). chromatin immunoprecipitation assay, keratinocyte, PMID 17846422
Stat3 physically associates with Fos gene (physical association; Fos DNA). chromatin immunoprecipitation array, CD4-positive, alpha-beta T cell, spleen, PMID 20493732